Inositol oxygenase (CG6910, isoform B, Dmel\CG6910, UniProt Q6NMY0)

Organism: not recorded
EC: 1.13.99.1

Reactions catalysed:
myo-Inositol + Oxygen => D-Glucuronic acid + Water